K-12 lipopolysaccharide
organism not stated, Comparative Toxicogenomics Database, MeSH C114999

Interactions in context:
- K-12 lipopolysaccharide binds to and results in increased activity of TLR4 protein (PMID 23266719)
